Brunner syndrome
KEGG disease H00548
Also called: MAOA deficiency
Category: Inherited metabolic disorder

Brunner syndrome (BRNRS) is a form of X-linked non-dysmorphic mild mental retardation. It is caused by a monoamine oxidase A (MAOA) deficiency, which leads to an excess of monoamines in the brain, such as serotonin, dopamine, and epinephrine.

Genes
  MAOA (monoamine oxidase A)

Pathways
  Tyrosine metabolism (hsa00350)
  Tryptophan metabolism (hsa00380)
  Dopaminergic synapse (hsa04728)

Networks
  Dopamine and serotonin metabolism (nt06028)
  Neuroactive ligand signaling (nt06544)

Classification
  Human diseases in ICD-11 classification > 05 Endocrine, nutritional or metabolic diseases > Metabolic disorders > Inborn errors of metabolism > 5C59  Inborn errors of neurotransmitter metabolism
  Pathway-based classification of diseases > Amino acid metabolism > nt06028  Dopamine and serotonin metabolism
  Pathway-based classification of diseases > Cellular process > nt06544  Neuroactive ligand signaling

Cross-references
  ICD-11: 5C59.0Y
  MeSH: C563156
  OMIM: 300615

References
  Brunner HG et al. Abnormal behavior associated with a point mutation in the structural gene for monoamine oxidase A. Science 262:578-80 (1993) PMID:8211186
  Craig IW. The importance of stress and genetic variation in human aggression. Bioessays 29:227-36 (2007) doi:10.1002/bies.20538
  Ropers HH and Hamel BC. X-linked mental retardation. Nat Rev Genet 6:46-57 (2005) doi:10.1038/nrg1501
  Brunner HG. MAOA deficiency and abnormal behaviour: perspectives on an association. Ciba Found Symp 194:155-64; discussion 164-7 (1996) PMID:8862875
